MNXR132718: beta-ketoacyl-[acyl-carrier-protein] synthase II

Reaction: CO2 (MNXM13) + acetoacetyl-[acp] (MNXM727386) + acyl carrier protein = thioacetate (MNXM4845) + Malonyl-[acyl-carrier protein] (MNXM731938)
Not balanced or not checked.
Compounds:
- CO2 (MNXM13; chebi:16526), CO2, charge 0, SMILES O=C=O
- acetoacetyl-[acp] (MNXM727386; chebi:2393), C4H5O2S*, charge 0, SMILES [*]SC(=O)CC(C)=O
- acyl carrier protein (named as in the source reaction)
- thioacetate (MNXM4845; chebi:30320), C2H3OS, charge -1, SMILES CC(=O)[S-]
- Malonyl-[acyl-carrier protein] (MNXM731938; sabiorkM:5446), C3H3O4*, charge 0, SMILES [*]OC(=O)CC(=O)O
EC numbers: 2.3.1.179 (beta-ketoacyl-[acyl-carrier-protein] synthase II); 2.3.1.41 (beta-ketoacyl-[acyl-carrier-protein] synthase I)

The same reaction in each source database:
- SABIO-RK 4051: Malonyl-[acyl-carrier protein] + Acetyl-[acyl-carrier protein] = CO2 + Holo-[acyl-carrier protein] + Acetoacetyl-[acp]
